# mitosis inhibitor protein kinase SWE1
KEGG ortholog K03114
Symbol: SWE1
EC: 2.7.11.1

Pathways:
MAPK signaling pathway - yeast (map04011)
Cell cycle - yeast (map04111)
Meiosis - yeast (map04113)

Functional classification:
KEGG Orthology (KO) > Brite Hierarchies > Protein families: genetic information processing > DNA repair and recombination proteins
Enzymes > 2. Transferases > 2.7  Transferring phosphorus-containing groups > 2.7.11  Protein-serine/threonine kinases > 2.7.11.1  non-specific serine/threonine protein kinase
DNA repair and recombination proteins > Eukaryotic type > Check point factors > Other check point factors

Genes in model organisms:
Saccharomyces cerevisiae (budding yeast): SWE1
Schizosaccharomyces pombe (fission yeast): wee1

Cross-references:
COG: COG0515

References:
Liu H and Wang Y. The function and regulation of budding yeast Swe1 in response to interrupted DNA synthesis. Mol Biol Cell 17:2746-56 (2006) doi:10.1091/mbc.E05-11-1093
